Organism: Homo sapiens
Category: Metabolite Pathway / Metabolic

Compounds and other labels in the diagram
Amino acids; Protein

Pathway: Rasburicase Drug Metabolism (SMP0127743)